# 2'-Hydroxybiochanin A
KEGG compound C12135
Also called: Dehydroferreirin

## Properties
  Formula: C16H12O6
  Exact mass: 300.0634
  Mol weight: 300.26

## Reactions
  Biochanin A + [Reduced NADPH---hemoprotein reductase] + Oxygen <=> 2'-Hydroxybiochanin A + [Oxidized NADPH---hemoprotein reductase] + H2O (R06561, EC 1.14.14.90)
  2'-Hydroxybiochanin A + NADPH + H+ <=> Ferreirin + NADP+ (R06563, EC 1.3.1.45)

## Pathways
  Isoflavonoid biosynthesis (map00943)

## Classification
  Lipids > PK  Polyketides > PK12 Flavonoids > PK1205 Isoflavonoids
  Phytochemical compounds > Flavonoids > Isoflavonoids > Isoflavones

## Cross-references
  PubChem: 14282
  ChEBI: 31064
  LIPIDMAPS: LMPK12050328
  KNApSAcK: C00009457
  J-GLOBAL: J1.007.246H
